A KEGG ortholog group

## Diseases
Y-linked spermatogenic failure (H02534)

## Functional classification
KEGG Orthology (KO) > Brite Hierarchies > Protein families: genetic information processing > Messenger RNA biogenesis
KEGG Orthology (KO) > Brite Hierarchies > Protein families: genetic information processing > Spliceosome
Enzymes > 5. Isomerases > 5.6  Isomerases altering macromolecular conformation > 5.6.2  Enzymes altering nucleic acid conformation > 5.6.2.7  DEAD-box RNA helicase
Messenger RNA biogenesis > Eukaryotic type > mRNA surveillance and transport factors > mRNA cycle factors > Common to processing body (P body) and stress granule
Spliceosome > Other splicing related proteins > Spliceosome associated proteins (SAPs) > RNA helicase-like proteins

The ortholog described above: ATP-dependent RNA helicase DDX3Y
KEGG ortholog K17642
Symbol: DDX3Y
EC: 5.6.2.7

## Genes in model organisms
Homo sapiens (human): DDX3Y
Mus musculus (house mouse): Ddx3y
Rattus norvegicus (rat): Ddx3y

## Cross-references
GO: 0003724

## References
Sekiguchi T et al. Human DDX3Y, the Y-encoded isoform of RNA helicase DDX3, rescues a hamster temperature-sensitive ET24 mutant cell line with a DDX3X mutation. Exp Cell Res 300:213-22 (2004) doi:10.1016/j.yexcr.2004.07.005
